Organism: Homo sapiens
Modification: phosphorylation

Substrates and sites (the sources may list a subunit or partner of the modifying enzyme):
1. ABL1: Tyr413 [SIGNOR; PMID 25624455]
2. BLNK: Tyr84 [SIGNOR; PMID 25624455]
3. BMX: Tyr40 [SIGNOR; PMID 25624455]
4. BTK: Tyr223 [SIGNOR; PMID 25624455]
5. CDK2: Tyr15 [SIGNOR; PMID 25624455]
6. CTTN: Tyr470 [SIGNOR; PMID 25624455]
7. DAB1: Tyr198 [SIGNOR; PMID 25624455]
8. DOK2: Tyr139 [SIGNOR; PMID 25624455]
9. EGFR: Tyr1069 [SIGNOR; PMID 25624455]; Tyr1172 [SIGNOR; PMID 25624455]
10. ERBB2: Tyr1248 [SIGNOR; PMID 25624455]
11. GRIN2B: Tyr1474 [SIGNOR; PMID 25624455]
12. INSR: Tyr999 [SIGNOR; PMID 25624455]; Tyr1189 [SIGNOR; PMID 25624455]; Tyr1190 [SIGNOR; PMID 25624455]
13. ITGB1: Tyr783 [SIGNOR; PMID 25624455]
14. JAK2: Tyr1007 [SIGNOR; PMID 25624455]; Tyr1008 [SIGNOR; PMID 25624455]
15. KDR: Tyr1054 [SIGNOR; PMID 25624455]; Tyr1059 [SIGNOR; PMID 25624455]
16. KIT: Tyr703 [SIGNOR; PMID 25624455]; Tyr730 [SIGNOR; PMID 25624455]
17. LIMK1: Tyr507 [SIGNOR; PMID 25624455]
18. MET: Tyr1003 [SIGNOR; PMID 25624455]
19. PDGFRA: Tyr742 [SIGNOR; PMID 25624455]; Tyr754 [SIGNOR; PMID 25624455]
20. PDGFRB: Tyr716 [SIGNOR; PMID 25624455]
21. PRKCD: Tyr313 [SIGNOR; PMID 25624455]
22. PTK2: Tyr397 [SIGNOR; PMID 25624455]; Tyr576 [SIGNOR; PMID 25624455]; Tyr577 [SIGNOR; PMID 25624455]; Tyr861 [SIGNOR; PMID 25624455]
23. PXN: Tyr118 [SIGNOR; PMID 25624455]
24. SHC1: Tyr349 [SIGNOR; PMID 25624455]; Tyr350 [SIGNOR; PMID 25624455]
25. SRC: Tyr419 [SIGNOR; PMID 25624455]; Tyr530 [SIGNOR; PMID 25624455]
26. STAT1: Tyr701 [SIGNOR; PMID 25624455]
27. STAT2: Tyr690 [SIGNOR; PMID 25624455]
28. STAT3: Tyr705 [SIGNOR; PMID 25624455]
29. STAT5A: Tyr694 [SIGNOR; PMID 25624455]
30. VCL: Tyr822 [SIGNOR; PMID 25624455]
31. ZAP70: Tyr292 [SIGNOR; PMID 25624455]; Tyr315 [SIGNOR; PMID 25624455]; Tyr319 [SIGNOR; PMID 25624455]

Enzyme: PTPRG
Protein name: Receptor-type tyrosine-protein phosphatase gamma